Transport systems of one family in the Transporter Classification Database (Putative transport proteins).

Uncharacterized protein of 188 aas and 4 TMSs in a 1 + 3 TMS arrangement.
  Example: UP of Lokiarchaeum sp. GC14_75 (marine sediment metagenome)
  Protein: KKK41917 - KKK41917.1 hypothetical protein Lokiarch_39130 - Lokiarchaeum sp. GC14_75 - 4 TMS

Uncharacterized protein of 190 aas and 4 TMSs in a 1 + 3 TMS arrangement.
  Example: UP of Kordia jejudonensis
  Protein: WP_053002618.1 - hypothetical protein - Kordia jejudonensis - 4 TMS

Uncharacterized protein of 191 aas and 4 TMSs (1 + 3 TMSs).
  Example: metagenome) [UP of Candidatus Heimdallarchaeota archaeon LC_3 (marine sediment]
  Protein: OLS27088.1 - hypothetical protein HeimC3_05550 - Candidatus Heimdallarchaeota archaeon LC_3 - 4 TMS

Uncharacterized protein of 177 aas and 4 TMSs in a 1 + 3 TMS arrangement.
  Example: UP of Marinobacter similis
  Protein: WP_052472029.1 - hypothetical protein - Marinobacter similis - 4 TMS

Uncharacterized protein of 183 aas and 4 TMSs.
  Example: UP of Enterococcus rivorum
  Protein: WP_069697896.1 - hypothetical protein - Enterococcus rivorum - 4 TMS

Uncharacterized protein of 185 aas and 4 TMSs.
  Example: UP of Thermoflexibacter ruber
  Protein: WP_091548561.1 - hypothetical protein - Thermoflexibacter ruber - 4 TMS

Uncharacterized protein of 175 aas and 4 TMSs
  Example: UP of Hassallia byssoidea
  Protein: KIF30560.1 - hypothetical protein PI95_43695 - Hassallia byssoidea VB512170 - 4 TMS

Uncharacterized protein of 188 aas and 4 TMSs
  Example: UP of Chlorobium phaeobacteroides
  Protein: WP_011744930.1 - hypothetical protein - Chlorobium phaeobacteroides - 4 TMS

Uncharacterized protein of 194 aas and 4 TMSs
  Example: UP of Candidatus Thorarchaeota archaeon SMTZ1-83 (sediment metagenome)
  Protein: KXH77207.1 - hypothetical protein AM324_04200 - Candidatus Thorarchaeota archaeon SMTZ1-83 - 4 TMS

Uncharacterized protein of 190 aas and 4 TMSs in a 1 + 3 TMS arrangement.
  Example: UP of Leptospira alstonii
  Protein: WP_069607390.1 - hypothetical protein - Leptospira alstonii - 4 TMS

Name of this entry: The Prokaryotic 4 TMS Protein (PrP4) Family (TC 9.B.298).